A human disease entry

Genes
* LCT (lactase)

Pathways
* Galactose metabolism (hsa00052)
* Carbohydrate digestion and absorption (hsa04973)

Name of this disease: Congenital lactase deficiency
KEGG disease H00116
Also called: Disaccharide intolerance II
Category: Inherited metabolic disorder

Congenital lactase deficiency is an autosomal recessive disorder caused by enzyme deficiency for metabolizing lactose.

Classification
* Human diseases in ICD-11 classification > 05 Endocrine, nutritional or metabolic diseases > Metabolic disorders > Disorders of metabolite absorption or transport > 5C61  Disorders of carbohydrate absorption or transport

Cross-references
* ICD-11: 5C61.61
* MeSH: C562600
* OMIM: 223000 223100

References
* Kuokkanen M et al. Mutations in the translated region of the lactase gene (LCT) underlie congenital lactase deficiency. Am J Hum Genet 78:339-44 (2006) doi:10.1086/500053
* Swallow DM. Genetics of lactase persistence and lactose intolerance. Annu Rev Genet 37:197-219 (2003) doi:10.1146/annurev.genet.37.110801.143820
